Class: G protein-coupled receptor

Ligands:
1. Endogenous: CCL11 [CCL11] (agonist, full agonist; pKi 9.7-10.0; human; PMID 8642344)
2. Endogenous: CCL11 [CCL11] (agonist, full agonist, selective; pIC50 8.7-9.0; human; PMID 9276730, 10488147, 16339911, 12761559, 10854442)
3. Endogenous: CCL13 [CCL13] (agonist, full agonist; pIC50 8.7-10.3; human; PMID 9276730, 16339911)
4. Endogenous: CCL15 [CCL15] (agonist, full agonist; pIC50 8.6; human; PMID 9346309)
5. Endogenous: CCL2 [CCL2] (agonist, full agonist; pKi 7.2-7.8; human; PMID 8642344)
6. Endogenous: CCL24 [CCL24] (agonist, full agonist, selective; pIC50 8.0-9.4; human; PMID 15207250, 16339911)
7. Endogenous: CCL26 [CCL26] (agonist, full agonist, selective; pIC50 7.9-8.9; human; PMID 15207250, 10488147, 16339911)
8. Endogenous: CCL28 [CCL28] (agonist, full agonist, non-selective; human)
9. Endogenous: CCL5 [CCL5] (agonist, full agonist; pKi 8.5-9.3; human; PMID 8642344)
10. Endogenous: CCL7 [CCL7] (agonist, full agonist; pKi 8.6-9.2; human; PMID 8642344)
11. Endogenous: CCL8 [CCL8] (agonist, full agonist, non-selective; human)
12. Endogenous: CXCL10 [CXCL10] (antagonist, selective; human)
13. Endogenous: CXCL11 [CXCL11] (antagonist, selective; human)
14. Endogenous: CXCL9 [CXCL9] (antagonist, selective; human)
15. CCL11 [Ccl11] (agonist, full agonist; pKi 9.5-10.0; human; PMID 8642344)
16. HIV-Tat (agonist; human)
17. HIV-Tat (agonist, full agonist; pIC50 7.2; human; PMID 9789057)
18. [125I]CCL5 (human) (agonist; human)
19. [125I]CCL7 (human) (agonist; human)
20. AZD3778 (antagonist; pKi 8.2; human; PMID 23031591)
21. BMS compound 87b (antagonist, selective; pKi 8.1; human; PMID 12067561)
22. CCL18 [CCL18] (antagonist; pIC50 6.5-8.5; human; PMID 23951310)
23. GW766994 (antagonist; pIC50 8.0; human; PMID 22931505)
24. Met-Ckβ7 (antagonist; pIC50 8.2; human; PMID 10640766)
25. RO116-4875/608 (antagonist; pIC50 7.2; human; PMID 12070060)
26. RO116-9132/238 (antagonist; pIC50 9.0; human; PMID 12070060)
27. RO320-2947/001 (antagonist; pIC50 8.4; human; PMID 12070060)
28. RO330-0802/001 (antagonist; pIC50 8.3; human; PMID 12070060)
29. SB328437 (antagonist, selective; pKi 8.4; human)
30. UCB35625 (antagonist; pIC50 7.0; human; PMID 10854442)
31. YM-355179 (antagonist; pIC50 7.6-8.1; human; PMID 16339911)
32. [125I]CCL11 (human) (antagonist; pKd 8.3; human; PMID 12450563)
33. [3H]banyu (I) (antagonist, inverse agonist; pKd 8.3; human; PMID 12450563)
34. banyu (I) (antagonist, inverse agonist, selective; pKi 8.5; human; PMID 12450563)
35. lazucirnon (antagonist; pKi 8.5; human)

Target: CCR3
Family: Chemokine receptors
Genes: human CCR3; mouse Ccr3; rat Ccr3